NOP1 (SGD:S000002172)
GO-CAM causal activity model. Organism: Saccharomyces cerevisiae S288C.

Annotated activities:
- NOP1 has histone H2AQ104 methyltransferase activity [mutant phenotype: PMID 24352239]
- NOP1 acts in rRNA processing [mutant phenotype: PMID 1825809]
- NOP1 acts in rRNA methylation [direct assay, mutant phenotype: PMID 12215523, PMID 8431947]
- NOP1 acts in box C/D sno(s)RNA 3'-end processing [mutant phenotype: PMID 10733567, PMID 15167896]
- NOP1 acts in rRNA base methylation [mutant phenotype: PMID 41928510]
- NOP1 has rRNA methyltransferase activity [direct assay, mutant phenotype: PMID 12215523]
Other statements:
- NOP1 (located in nucleolus) [direct assay: PMID 11932453]
- NOP1 (located in nucleolus) [direct assay: PMID 2686980]
- NOP1 (part of 90S preribosome) [high throughput direct assay: PMID 12150911]
- NOP1 (part of box C/D methylation guide snoRNP complex) [direct assay: PMID 11081632]
- NOP1 (part of small-subunit processome) [direct assay: PMID 12068309]